Curated chemical-gene interactions, Comparative Toxicogenomics Database
Organism: Canis lupus familiaris

The compound results in increased activity of protein:
- NR1I2 (PMID 27732639)

The compound results in increased activity of protein mutant form:
- NR1I3 (PMID 21778469)

Compound: 6-(4-chlorophenyl)imidazo(2,1-b)(1,3)thiazole-5-carbaldehyde O-(3,4-dichlorobenzyl)oxime (MeSH C475093)
